# BLVRB
Organism: Homo sapiens
Identifier: P30043
Protein name: Flavin reductase (NADPH)

Regulation collected from pathway and interaction resources:
- Signalling regulators without a cited paper, each activates BLVRB: GH1 [Wang]
- hsa-miR-127-5p targets the mRNA of BLVRB [miRTarBase; PMID 26708147]

Intercellular roles and location: intracellular